AgaR2 regulon
Streptococcus uberis 0140J, RegPrecise 3

Biological process: N-acetylgalactosamine utilization
Effector: N-acetylgalactosamine
Regulator family: GntR/Others
Regulator locus tag: SUB0038
Regulog: AgaR2 - Streptococcaceae
Regulator type: Transcription factor
Regulation mode: repressor
Size: 3 genes in 1 operons
Method: comparative genomics reconstruction; positions are relative to the first gene's start codon

Regulated operons:
- agaR2-agaS-agaY. Site: AAGTGTTTATAACCAGTT at -30 (score 5.8). Genes: agaR2 (SUB0038): N-acetylgalactosamine utilization transcriptional regulator AgaR2, GntR family; agaS (SUB0039): Predicted galactosamine-6-phosphate isomerase (EC 5.3.1.-); agaY (SUB0040): Tagatose 1,6-diphosphate aldolase (EC 4.1.2.40).
